Caption: A schematic view of acini-islet-acinar- and alpha-amylase-dependent inhibitory pathway involved in the regulation of glucose metabolism before and after Biliopancreatic diversion surgery. A: Before biliopancreatic diversion surgery; B: After biliopancreatic diversion surgery. Incretin-dependent, quick stimulatory pathways (black) and acini-islet-acinar–dependent intrapancreatic inhibitory pathway and downregulating alpha-amylase dependent pathways, originating in the duodenum, of insulin secretion (orange and green respectively). AIA: Acini-islet-acinar.
Paper: Hypothesis that alpha-amylase evokes regulatory mechanisms originating in the pancreas, gut and circulation, which govern glucose/insulin homeostasis. Stefan G Pierzynowski, et al. World J Diabetes. 2023 Sep 15;14(9):1341-1348. PMC10523231, F3
Pathway figure: Hypothesis that alpha-amylase evokes regulatory mechanisms originating in the pancreas, gut and circulation, which govern glucose/insulin homeostasis
